A lipid-related gene of Mus musculus (LIPID MAPS Proteome Database).

Function: May act as a scaffolding protein involved in the organization of synaptic active zones and in synaptic vesicle trafficking.
Similarity: Contains 1 PDZ (DHR) domain. {ECO:0000255 PROSITE- ProRule:PRU00143}.
Similarity: Contains 2 C2 domains. {ECO:0000255 PROSITE- ProRule:PRU00041}.
Subcellular Location: Cell junction, synapse . Note=Concentrated at the presynaptic side of synaptic junctions.
Subunit: Interacts with RABAC1/PRA1, RIMS2 and profilin.
Tissue Specificity: Highly expressed in brain. Moderately expressed in pituitary gland and pancreatic islets. Low levels found in stomach. {ECO:0000269 PubMed:10508862, ECO:0000269 PubMed:12401793}.
GO function: calcium-dependent phospholipid binding (ISS); calcium ion binding (ISS); profilin binding (IDA)
GO process: cAMP-mediated signaling (IDA); cytoskeleton organization (IDA); insulin secretion (IDA); regulation of exocytosis (IDA); synaptic vesicle targeting (NAS)
GO component: cell junction (IEA); postsynaptic density (IDA); synapse (IDA)
Domains: C2 domain; PDZ domain; Zinc finger, FYVE/PHD-type; Zinc finger, RING/FYVE/PHD-type; Zinc finger, piccolo-type

This is Pclo, piccolo (presynaptic cytomatrix protein) (Mus musculus).